Automatic matches of the figure's words to Homo sapiens gene names (unchecked): GCK, MIR429, ROCK1, BMP4

Caption: Proposed model of Ostf1 in fishes. The model combines all the findings from various fishes. Different colors represent different fishes (green for eel, red for medaka, brown for Mozambique tilapia, orange for Nile tilapia, and blue for zebrafish). It should be noted that the model might not be fitted for all fishes; however, it suggests the general signaling flow of Ostf1 in fishes from its regulators to downstream functions. Different molecules or stressors could regulate the expression of Ostf1. Hyperosmotic stress is one such stressor. In medaka, osmotic stress activates the SEK/JNK pathway to stimulate Ostf1b []. In addition, cortisol injection into Mozambique tilapia stimulates the expression of Ostf1 []. In an eel gill cell culture model, DEX was shown to induce Ostf1 via the Akt-GSK3β pathway []. Furthermore, eel gill immunohistochemical staining has shown the activation of p-ERK and Ostf1 after fresh water to seawater transfer. p-ERK and Ostf1 co-expressed at the same time and further experiments are required in order to determine whether pERK stimulates Ostf1, or vice versa []. The final regulator in this model is miR429 in Nile tilapia. Similar to other miRNAs, miR429 may inhibit the expression of ostf1 mRNA []. The induction of Ostf1 leads to different downstream functions. In euryhaline fresh water medaka, Ostf1b may further activate the ROCK pathway for cytoskeleton reorganization, and cell migration []. Furthermore, at the same time, it may directly stimulate the mRNA expression of different ion transporters or channels to maintain water and ion homeostasis []. These osmoregulatory processes have been shown to be related to the Ostf1b. In the stenohaline zebrafish, Ostf1 functions as a ventralizing gene that plays critical dorsal-ventral roles during early embryogenesis []. To summarize, Ostf1 has different functions in fishes, ranging from regulating osmotic responses (osmoregulation) to playing critical roles in early development (embryogenesis).
Paper: The role of osmotic stress transcription factor 1 in fishes. William Ka Fai Tse. Front Zool. 2014;11:86. PMC4240841, F1
Pathway figure: Proposed model of Ostf1 in fishes
